Compound: Busulfan
KEGG compound C06862

Properties:
Formula: C6H14O6S2
Exact mass: 246.0232
Mol weight: 246.31

Comment:
Same as: D00248

Cross-references:
CAS: 55-98-1
PubChem: 9080
ChEBI: 28901
